Operon: slyA
Organism: Escherichia coli K-12 MG1655
Source: RegulonDB 14.5
Location: 1720390-1720824, reverse strand
Promoter sequences: the transcription start is the capital letter

Genes in order:
1. slyA (b1642): DNA-binding transcriptional dual regulator SlyA

Transcription units:
- slyA; activated by SlyA. Weak evidence.
